Reaction: Heparan sulfate, precursor 10 = Heparan sulfate, precursor 11
Not balanced or not checked.

The same reaction in each source database:
- BiGG: Heparan sulfate, precursor 11 = Heparan sulfate, precursor 10

Names: Heparosan-N-sulfate-glucuronate 5-epimerase

Source identifiers: BiGG GLCAE2g
MetaNetX MNXR100165
